MNXR145603: 5 methyltetrahydropteroyltriglutamate homocysteine S methyltransferase

Reaction: tetrahydropteroyltri-L-glutamate (MNXM1103841) + L-methionine (MNXM738804) = L-homocysteine (MNXM123) + 5-methyltetrahydropteroyltri-L-glutamate (MNXM733156)
Mass and charge balanced.
Compounds:
- tetrahydropteroyltri-L-glutamate (MNXM1103841; chebi:58140), C29H33N9O12, charge -4, SMILES NC1=NC2=C(N[C@@H](CNC3=CC=C(C(=O)N[C@@H](CCC(=O)N[C@@H](CCC(=O)N[C@@H](CCC(=O)[O-])C(=O)[O-])C(=O)[O-])C(=O)[O-])C=C3)CN2)C(=O)N1
- L-methionine (MNXM738804; chebi:57844), C5H11NO2S, charge 0, SMILES CSCC[C@H]([NH3+])C(=O)[O-]
- L-homocysteine (MNXM123; chebi:58199), C4H9NO2S, charge 0, SMILES [NH3+][C@@H](CCS)C(=O)[O-]
- 5-methyltetrahydropteroyltri-L-glutamate (MNXM733156; chebi:58207), C30H35N9O12, charge -4, SMILES CN1C2=C(N=C(N)NC2=O)NC[C@@H]1CNC1=CC=C(C(=O)N[C@@H](CCC(=O)N[C@@H](CCC(=O)N[C@@H](CCC(=O)[O-])C(=O)[O-])C(=O)[O-])C(=O)[O-])C=C1
EC numbers: 2.1.1.14 (5-methyltetrahydropteroyltriglutamate--homocysteine S-methyltransferase)

The same reaction in each source database:
- BiGG MHPGLUT (5 methyltetrahydropteroyltriglutamate homocysteine S methyltransferase): L-Methionine + Tetrahydropteroyltri L glutamate C24H34N8O12 = L-Homocysteine + 5 Methyltetrahydropteroyltri L glutamate C25H36N8O12
- BiGG MS (5-methyltetrahydropteroyltriglutamate---homocysteine S-methyltransferase): L-Methionine + Tetrahydropteroyltri L glutamate C24H34N8O12 = H+ + L-Homocysteine + 5 Methyltetrahydropteroyltri L glutamate C25H36N8O12
- BiGG MS_1 (MS 1): L-Methionine + Tetrahydropteroyltri L glutamate C24H34N8O12 = H+ + L-Homocysteine + 5 Methyltetrahydropteroyltri L glutamate C25H36N8O12
- KEGG R04405 (5-methyltetrahydropteroyltri-L-glutamate:L-homocysteine S-methyltransferase): 5-Methyltetrahydropteroyltri-L-glutamate + L-Homocysteine <=> Tetrahydropteroyltri-L-glutamate + L-Methionine
- MetaCyc HOMOCYSMET-RXN: 5-methyltetrahydropteroyl tri-L-glutamate + L-homocysteine => tetrahydropteroyl tri-L-glutamate + L-methionine
- Rhea 21196: 5-methyltetrahydropteroyltri-L-glutamate + L-homocysteine = tetrahydropteroyltri-L-glutamate + L-methionine
- ModelSEED rxn03052 (5-Methyltetrahydropteroyltri-L-glutamate:L-homocysteine S-methyltransferase; 5-Methyltetrahydropteroyltri-L-glutamate:L-homocysteine; 5-methyltetrahydropteroyltriglutamate---homocysteine S-methyltransferase; 5-methyltetrahydropteroyltriglutamate--homocysteine methyltransferase; 5-methyltetrahydropteroyltriglutamate--homocysteine s-methyltransferase; R04405): Homocysteine + 5-Methyltetrahydropteroyltri-L-glutamate = L-Methionine + Tetrahydropteroyltri-L-glutamate
- ModelSEED rxn19900 (tetrahydropteroyltriglutamate methyltransferase; 5-methyltetrahydropteroyltri-L-glutamate:L-homocysteine S-methyltransferase; 5-methyltetrahydropteroyltriglutamate--homocysteine S-methyltransferase; 5-methyltetrahydropteroyltriglutamate-homocysteine S-methyltransferase; HOMOCYSMET-RXN.c; MetE; Methionine synthase; Tetrahydropteroyltriglutamate methyltransferase; cobalamin-independent methionine synthase; homocysteine methylase; methionine synthase (cobalamin-independent); methyltetrahydropteroylpolyglutamate:homocysteine methyltransferase; methyltransferase, tetrahydropteroylglutamate-homocysteine transmethylase): Homocysteine + 5-Methyltetrahydropteroyltri-L-glutamate = L-Methionine + tetrahydropteroyl tri-L-glutamate
- ModelSEED rxn27930 (Tetrahydropteroyltriglutamate methyltransferase; 5-methyltetrahydropteroyltri-L-glutamate:L-homocysteine S-methyltransferase; 5-methyltetrahydropteroyltriglutamate--homocysteine S-methyltransferase; 5-methyltetrahydropteroyltriglutamate-homocysteine S-methyltransferase; HOMOCYSMET-RXN.m; MetE; Methionine synthase; cobalamin-independent methionine synthase; homocysteine methylase; methionine synthase (cobalamin-independent); methyltetrahydropteroylpolyglutamate:homocysteine methyltransferase; methyltransferase, tetrahydropteroylglutamate-homocysteine transmethylase; tetrahydropteroyltriglutamate methyltransferase): Homocysteine + 5-Methyltetrahydropteroyltri-L-glutamate = L-Methionine + tetrahydropteroyl tri-L-glutamate
- ModelSEED rxn35284 (5-methyltetrahydropteroyltriglutamate---homocysteine S-methyltransferase; 5-Methyltetrahydropteroyltri-L-glutamate:L-homocysteine; 5-Methyltetrahydropteroyltri-L-glutamate:L-homocysteine S-methyltransferase; 5-methyltetrahydropteroyltriglutamate--homocysteine methyltransferase; 5-methyltetrahydropteroyltriglutamate--homocysteine s-methyltransferase; R_MS): Homocysteine + 5-Methyltetrahydropteroyltri-L-glutamate = L-Methionine + Tetrahydropteroyltri-L-glutamate
